EC 3.4.24.11: neprilysin (BRENDA) (part 8 of 9)
Reaction: preferential cleavage of polypeptides between hydrophobic residues, particularly with Phe or Tyr at P1'

Source tissue (continued):
- neuron (CA1 neuron, NEP is almost exclusively expressed in neurons. Presynaptic terminals and intracellular locations are likely the main sites of NEP-mediated amyloid-beta degradation); Homo sapiens [Hornung 2019]
- neuron (androgens positively regulate neural expression of neprilysin in adult male rats); Rattus norvegicus [Yao 2008]
- neuron (chromatin immunoprecipitation analysis demonstrates amyloid precursor protein binding to tht NEP promoter in primary neurons); Rattus norvegicus [Belyaev 2009]
- neuron (expression of nep-1 is limited to pharyngeal cells and a single head neuron); Caenorhabditis elegans [Spanier 2005]
- neuron (hippocampal); Mus musculus [Marr 2004]
- neuron (neprilysin is expressed in the neurons and axonally transported to presynaptic sites. Presynaptic neprilysin efficiently degrades amyloid-beta peptide and retards development of amyloid pathology); Mus musculus [Iwata 2004]
- neutrophil; Homo sapiens, Rattus norvegicus, Oryctolagus cuniculus [Erdös 1989]
- nuchal ligament; Homo sapiens [Sullivan 1989]
- olfactory tubercle; Rattus norvegicus [de Gortari 2007]
- osteoblast (osteoblastic cell line PyMS); Rattus norvegicus [Schmid 2005]
- ovarian cancer cell (neutral endopeptidase 24.11/CD10 is expressed in tumor cells as well as stromal tissues); Homo sapiens [Kajiyama 2005]
- pancreas; Sus scrofa [Gee 1985]
- parenchyma; Homo sapiens [Miners 2006]
- PC-3 cell; Homo sapiens [Kiss 2006]
- peripheral blood; Homo sapiens [Ul-Haq 2016]
- pharynx (expression throughout development with highest mRNA level in embryos, 1.3 larvae and adult worms. Expression of nep-1 is limited to pharyngeal cells and a single head neuron); Caenorhabditis elegans [Spanier 2005]
- placenta; Homo sapiens [D'Adamio 1989, Malfroy 1988]
- plasma; Homo sapiens [Gros 1989, Spillantini 1990]
- prostate gland (high activity in glandular epithelium, weak activity in stroma); Homo sapiens [Song 2004]
- REH cell; Homo sapiens [Milhiet 1992]
- renal cell carcinoma cell; Homo sapiens [Gunia 2010]
- renal tubule; Homo sapiens [Gunia 2010]
- salivary gland; Sus scrofa [Gee 1985]
- Schwann cell (present in many, but not all Schwann cell membranes); Sus scrofa [Erdös 1989]
- serum; Homo sapiens [Soleilhac 1996]
- SH-SY5Y cell; Homo sapiens [Wang 2009, Chen 2016]
- SH-SY5Y cell (differentiated); Homo sapiens [Chin-Chan 2015]
- SK-N-SH cell (induction of neutral endopeptidase (NEP) activity of SK-N-SH cells by natural compounds from green tea. Caffeine leads to an increase in specific cellular neutral endopeptidase activity more than theophylline, theobromine or theanine. The combination of epigallocatechin and epigallocatechingallate with caffeine, theobromine or theophylline induces cellular neutral endopeptidase activity. The enhancement of cellular neutral endopeptidase activity by green tea extract and its natural products might be correlated with an elevated level of intracellular cyclic adenosine monophosphate); Homo sapiens [Ayoub 2006]
- skin; Mus musculus [Morisaki 2013]
- skin (the enzyme activity in the skin is elevated at early anagen, and decreased during catagen to telogen of the hair cycle); Homo sapiens, Rattus norvegicus [Morisaki 2013]
- spinal cord; Homo sapiens, Rattus norvegicus, Sus scrofa [Zajac 1987, Roques 1993]
- spinal cord (pial membranes associated with brain and spinal cord); Sus scrofa [Bourne 1989]
- squamous cell carcinoma cell; Homo sapiens [Gunia 2010]
- substantia nigra (distribution of neprilysin is high in the striatum, globus pallidus, and substantia nigra, but very low in the cerebral cortex); Canis lupus familiaris, Felis catus [Takeuchi 2008]
- T-lymphocyte (polyclonal); Homo sapiens [Beaumont 1989]
- testis; Rattus norvegicus, Sus scrofa [Welches 1993]
- thymus capsule, subcapsular zone, Hassall's corpuscles; Sus scrofa [Bowes 1986b]

Post-translational modification:
- glycoprotein; Homo sapiens [Park 2013]
- glycoprotein (four sites of N-linked glycosylation have been confirmed at positions N144, N284 and N324 in subdomain 2 and position N627 in subdomain 1); Homo sapiens [Moss 2018]
- glycoprotein (glycosylation of the enzme in the Golgi apparatus, deglycosylation by N-glycosidase F); Homo sapiens [Sato 2012]
- side-chain modification; Sus scrofa [Erdös 1989]
- side-chain modification (brain enzyme contains 13% carbohydrate, if glucose is excluded); Sus scrofa [Relton 1983]
- side-chain modification (contains 13% carbohydrate); Sus scrofa [Turner 1985]
- side-chain modification (five potential N-linked glycosylation sites); Oryctolagus cuniculus [Erdös 1989]
- side-chain modification (glycoprotein); Mus musculus, Sus scrofa, Canis lupus familiaris [Beynon 1981, Bowes 1986a, Landry 1993]
- side-chain modification (kidney enzyme contains 15% carbohydrate, if glucose is excluded); Sus scrofa [Fulcher 1983]
- side-chain modification (six potential N-linked glycosylation sites); Homo sapiens, Rattus norvegicus [Erdös 1989]
- side-chain modification (the 88000 Da precursor contains four or five N-linked oligosaccharides. The 94000 Da mature enzyme contains sialylated oligosaccharide); Homo sapiens [Lorkowski 1987]

Variants:
- after chronic constriction injury of the right sciatic nerve, neprilysin knock-out mice are more sensitive to heat, to mechanical stimuli, and to cold than wild type mice. Tissue injury without nerve injury produced no differences between genotypes. After chronic constriction injury, neprilysin knock-out mice show increased hind paw edema but lower skin temperatures than wild type mice. Substance P and endothelin 1 are increased in sciatic nerves. Tissue calcitonin gene related peptide content does not differ between the genotypes; Mus musculus [Kraemer 2008]
- expression of neprilysin on the surface of leukocytes in mouse model of Alzheimer's disease reduces soluble brain amyloid beta peptide levels by 30% and lowers the accumulation of amyloid beta peptides by 50-60% when transplantation is performed at both young and early adult age. Peripheral neprilysin expression reduces amyloid-dependent performance deficits as measured by the Morris water maze test. Neprilysin expression results in the catabolism of amyloid beta to small, innocuous peptide fragments; Homo sapiens [Guan 2009]
- generation of a soluble version of the ectodomain of neprilysin with improved activity and specificity towards amyloid beta peptide as a potential therapeutic for Alzheimer's disease; Homo sapiens [Webster 2014]
- in both neprilysin and amyloid precursor protein transgenic mice, neprilysin overexpression reduces soluble amyloid beta levels by 50% and effectively prevents early amyloid beta deposition in the neocortex and hippocampus. However, it does not reduce levels of amyloid beta trimers and amyloid beta*56 or improve deficits in spatial learning and memory. Neprilysin-dependent degradation of amyloid beta may affect plaques more than oligomers and these structures may form through distinct assembly mechanisms; Homo sapiens [Meilandt 2009]
- in transgenic Drosophila melanogaster expressing human neprilysin and amyloid beta42, neprilysin efficiently suppresses the formation of intraneuronal amyloid beta42 deposits and amyloid beta42-induced neuron loss. Neuronal neprilysin overexpression reduces cAMP-responsive element-binding protein-mediated transcription, causes age-dependent axon degeneration, and shortens the life span of the flies. The mRNA levels of endogenous fly neprilysin genes and phosphoramidon-sensitive neprilysin activity decline during aging in fly brains; Homo sapiens [Iijima-Ando 2008]
- it is possible to alter the cleavage site specificity of neprilysin opening the way for the development of substrate specific or substrate exclusive forms of the enzyme with enhanced therapeutic potential; Homo sapiens [Sexton 2012]
- overexpression neprilysin at low levels in transgenic mouse affects primarily the levels of neuropeptide Y compared with other neuropeptides. Neprilysin cleaves neuropeptide Y in C-terminal fragments, whereas silcencing neprilysin reduces neuropeptide Y processing. Infusion of the most abundant neuropeptide Y fragments 21-36 and 31-36 into the brain of amyloid precursor protein transgenic mice ameliorates the neurodegenerative pathology in this model. The amidated neuropeptide Y fragments protect human neuronal cultures from the neurotoxic effects of amyloid beta; Homo sapiens [Rose 2009]
- overexpression of human neprilysin for 4 months in young amyloid precursor protein//DeltaPS1 double-transgenic mice results in reduction in amyloid beta peptide levels, attenuation of amyloid load, oxidative stress, and inflammation, and improved spatial orientation. The overall reduction in amyloidosis and associated pathogenetic changes in the brain results in decreased memory impairment by about 50%; Homo sapiens [El-Amouri 2008]
- sustained expression of a lentiviral vector carrying the neprilysin gene in amyloid precursor protein transgenic mice for up to 6 months lowers not only the amyloid plaque load but also reduces the levels of intracellular amyloid beta immunoreactivity. This is associated with improved behavioral performance in the water maze test and ameliorates the dendritic and synaptic pathology in the amyloid precursor protein transgenic mice; Homo sapiens [Spencer 2008]
- viral expression of NEP in primary neurons leads to effective clearance of amylod-beta in vitro; Homo sapiens [Hornung 2019]
- E403C (site-directed mutagenesis, homodimerization mutant, reduced localization in lipid rafts); Homo sapiens [Sato 2012]
- E535Q (inactive enzyme); Lactococcus lactis [Lian 1996]
- E584D (no activity); Rattus norvegicus [Erdös 1989]
- E584V (no activity); Rattus norvegicus [Erdös 1989]
- E584V (site-directed mutagenesis, catalytically inactive mutant, negative control); Homo sapiens [Sato 2012]
- E584V (site-directed mutagenesis, inactive mutant, has no effects on prothrombin time (PT) and activated partial thromboplastin time (APTT) in rats and monkeys); Homo sapiens [Burrell 2016]
- E585V (inactive); Homo sapiens [Spencer 2008, Guan 2009]
- F563I (site-directed mutagenesis, active site mutant which displays an increase in preference towards cleaving leucine5-enkephalin relative to insulin B chain, reduced activity with glutaryl-Ala-Ala-Phe-MNA compared to the wild-type enzyme); Homo sapiens [Sexton 2012]
- F563L (site-directed mutagenesis, active site mutant which exhibits different cleavage site preferences with insulin B chain and amyloid beta1-40 as substrates compared to the wild-type enzyme, similar activity with glutaryl-Ala-Ala-Phe-MNA as the wild-type enzyme); Homo sapiens [Sexton 2012]
- F563M (site-directed mutagenesis, active site mutant which exhibits reduced activity with glutaryl-Ala-Ala-Phe-MNA compared to the wild-type enzyme); Homo sapiens [Sexton 2012]
- F563V (site-directed mutagenesis, active site mutant which exhibits reduced activity with glutaryl-Ala-Ala-Phe-MNA compared to the wild-type enzyme); Homo sapiens [Sexton 2012]
- G399V (site-directed mutagenesis, the mutant shows increased catalytic efficiency on Ab1-40 with 6fold increased catalytic efficiency compared to the wild-type enzyme. The G399V mutation also significantly reduces the catalytic efficiency on angiotensin, bradykinin and neurotensin compared to the wild-type enzyme); Homo sapiens [Webster 2014]
- G399V/G714K (site-directed mutagenesis, the engineered NEP, HSA-NEPv G399V/G714K, has a potential as therapeutic for Alzheimer disease but in pre-clinical safety testing, this variant increases prothrombin time (PT) and activated partial thromboplastin time (APTT) measured in cynomolgus monkeys and rats dosed with a human serum albumin fusion with an engineered variant of NEP as well as in control plasma spiked with wild-type or mutant enzyme. Wild-type HSA-NEP and mutant HSA-NEPv impair coagulation, increasing PT and APTT in plasma samples and abolishing fibrin formation from fibrinogen. This effect is mediated through cleavage of the N-termini of the Aalpha- and Bbeta-chains of fibrinogen thereby significantly impairing initiation of fibrin formation by thrombin. The effects on PT and APTT are broadly similar in male and female rats although the effect on APTT is less clear cut in females); Homo sapiens [Burrell 2016]
- G399V/G714K (site-directed mutagenesis, the enzyme variant displays an approximately 20fold improved activity on amyloid beta 1-40 and up to a 3200fold reduction in activity on other peptides, and the mutant enzyme produces a markedly altered series of amyloid beta cleavage products compared to the wild-type enzyme); Homo sapiens [Webster 2014]
- G714K (site-directed mutagenesis, the mutant shows increased catalytic efficiency on Ab1-40 with 6fold increased catalytic efficiency compared to the wild-type enzyme); Homo sapiens [Webster 2014]
- H583F (enzymatic activity and Zn-directed inhibitor binding is abolished); Rattus norvegicus [Erdös 1989]
- H583F (loss of activity); Rattus norvegicus [Li 1995]
- H587F (enzymatic activity and Zn-directed inhibitor binding is abolished); Rattus norvegicus [Erdös 1989]
- H587F (loss of activity); Rattus norvegicus [Li 1995]
- H587Q (inactive enzyme); Lactococcus lactis [Lian 1996]
- H637F (no effect on activity); Rattus norvegicus [Erdös 1989]
- N542G (about 12fold increased Km-value for Leu5,Arg6-enkephalin); Oryctolagus cuniculus [Dion 1997]
- R102M (about 2fold increased Km-value for Leu5,Arg6-enkephalin, no inhibition by Phe-Gly); Oryctolagus cuniculus [Dion 1997]
- R102M/N542G (about 20fold increased Km-value for Leu5,Arg6-enkephalin); Oryctolagus cuniculus [Dion 1997]
- S546A (site-directed mutagenesis, active site mutant with highly reduced activity compared to the wild-type enzyme); Homo sapiens [Sexton 2012]
- S546E (site-directed mutagenesis, active site mutant, that is less discriminating than wild-type neprilysin and exhibits different cleavage site preferences with insulin B chain and amyloid beta1-40 as substrates, reduced activity with glutaryl-Ala-Ala-Phe-MNA compared to the wild-type enzyme); Homo sapiens [Sexton 2012]
- S546T (site-directed mutagenesis, active site mutant with highly reduced activity compared to the wild-type enzyme); Homo sapiens [Sexton 2012]
- V580L (change in substrate specificity); Rattus norvegicus [Li 1995]

Subunits:
- the extracellular domain of NEP is comprised of two largely alpha-helical subdomains, with domain 1 predominantly containing C-terminal residues while domain 2 is formed mainly from the N-terminal half of the protein. The two domains are arranged to harbor a large cavity in the center that contains the catalytic machinery which is formed by residues from domain; Homo sapiens [Schiering 2016]
- x * 104000, enzyme from glomeruli, SDS-PAGE; Canis lupus familiaris [Landry 1993]
- x * 84000, recombinant soluble screted His-tagged enzyme, SDS-PAGE; Homo sapiens [Park 2013]
- x * 87000, brain enzyme, SDS-PAGE; Sus scrofa [Turner 1985, Relton 1983]
- x * 89000, kidney enzyme, SDS-PAGE; Sus scrofa [Fulcher 1983]
- x * 91000, SDS-PAGE; Sus scrofa [Bowes 1986a]
- x * 94000, enzyme from tubules, SDS-PAGE; Canis lupus familiaris [Landry 1993]
- tetramer (probably 4 * 81000, SDS-PAGE in presence of 2-mercaptoethanol); Mus musculus [Beynon 1981]

Molecular weight:
- 104000 Da (x * 104000, enzyme from glomeruli, SDS-PAGE); Canis lupus familiaris [Landry 1993]
- 113000 Da (isoform B, SDS-PAGE using purified NEP4 antiserum); Drosophila melanogaster [Meyer 2009]
- 120000 Da (isoform A, SDS-PAGE using purified NEP4 antiserum); Drosophila melanogaster [Meyer 2009]
- 270000-320000 Da (gel filtration); Mus musculus [Beynon 1981]
- 280000 Da (brain enzyme, gel filtration); Sus scrofa [Relton 1983]
- 320000 Da (kidney enzyme, gel filtration); Sus scrofa [Fulcher 1983]
- 81000 Da (probably 4 * 81000, SDS-PAGE in presence of 2-mercaptoethanol); Mus musculus [Beynon 1981]
- 82000-82410 Da (recombinant enzyme, gel filtration); Homo sapiens [Webster 2014]
- 84000 Da (x * 84000, recombinant soluble screted His-tagged enzyme, SDS-PAGE); Homo sapiens [Park 2013]
- 87000 Da (x * 87000, brain enzyme, SDS-PAGE); Sus scrofa [Turner 1985, Relton 1983]
- 89000 Da (x * 89000, kidney enzyme, SDS-PAGE); Sus scrofa [Fulcher 1983]
- 90000 Da (gel filtration); Bos taurus [Orlowski 1981]
- 91000 Da (x * 91000, SDS-PAGE); Sus scrofa [Bowes 1986a]
- 92000 Da (gel filtration); Rattus norvegicus [Schulz 1991]
- 94000 Da; Homo sapiens [Moro 2007]
- 94000 Da (x * 94000, enzyme from tubules, SDS-PAGE); Canis lupus familiaris [Landry 1993]
- 97000 Da; Homo sapiens [Miners 2006]

pH optimum:
- 5.5-6 (isoelectric focusing); Homo sapiens [McKinnie 2016]
- 6 (assay at); Homo sapiens [Moss 2018]
- 6 (kidney enzyme); Oryctolagus cuniculus [Welches 1993]
- 6.3 (assay at); Homo sapiens [Kuruppu 2014]
- 6.5 (assay at); Homo sapiens [Sexton 2012, Chin-Chan 2015]
- 6.5 (enzyme assay); Homo sapiens [McKinnie 2016]
- 6.5 (kidney enzyme); Homo sapiens [Welches 1993]
- 6.5-7 (brain enzyme); Rattus norvegicus [Welches 1993]
- 6.8 (assay at); Homo sapiens [Sato 2012]
- 7; Mus musculus, Rattus norvegicus, Homo sapiens, Drosophila melanogaster [Welches 1993, Spillantini 1990, Barros 2007, Meyer 2009]
- 7 (assay at); Homo sapiens [Hornung 2019]
- 7 (hydrolysis of pyroglutamyl-Leu-Asn-Phe-Thr-Pro-Asn-Trp-Gly-Thr-NH2); Ascaris suum [Sajid 1995]
- 7 (intestine); Sus scrofa [Welches 1993]
- 7 (kidney); Homo sapiens [Welches 1993]
- 7-7.5 (kidney enzyme); Sus scrofa [Welches 1993]
- 7.2-7.5 (assay at); Homo sapiens [Chen 2016]
- 7.3-7.8 (hydrolysis of hippuryl-Arg-Arg-Leu-2-naphthylamide); Bos taurus [Orlowski 1981]
- 7.3-8; Schistocerca gregaria [Isaac 1988]
- 7.4; Homo sapiens [Miners 2006]
- 7.4 (assay at); Rattus norvegicus, Homo sapiens [Morales-Mulia 2012, de Oliveira 2018, Burrell 2016]
- 7.5 (assay at); Homo sapiens [Chen 2010]
- 8; Rattus norvegicus [Welches 1993]
- 9.5 (hydrolysis of azocasein); Mus musculus [Beynon 1981]

References:
[Beynon 1981] Beynon, R.J.; Shannon, J.D.; Bond, J.S. Purification and characterization of a metallo-endoproteinase from mouse kidney (1981), Biochem. J., 199, 591-598.
[Gros 1989] Gros, C.; Souque, A.; Schwartz, J.C.; Duchier, J.; Cournot, A.; Baumer, P.; Lecomte, J.M. Protection of atrial natriuretic factor against degradation: diuretic and natriuretic responses after in vivo inhibition of enkephalinase (EC 3.4.24.11) by acetorphan (1989), Proc. Natl. Acad. Sci. USA, 86, 7580-7584.
[D'Adamio 1989] D'Adamio, L.; Shipp, M.A.; Masteller, E.L.; Reinherz, E.L. Organization of the gene encoding common acute lymphoblastic leukemia antigen (neutral endopeptidase 24.11): multiple miniexons and separate 5 untranslated regions (1989), Proc. Natl. Acad. Sci. USA, 86, 7103-7107.
[Sullivan 1989] Sullivan, J.; Johnson, A.R. Detection and analysis of neutral endopeptidase from tissues with substrate gel electrophoresis (1989), Biochem. Biophys. Res. Commun., 162, 300-307.
[Beaumont 1989] Beaumont, A.; Brouet, J.C.; Roques, B.P. Neutral endopeptidase 24.11 and angiotensin converting enzyme like activity in CALLA positive and CALLA negative lymphoid cells (1989), Biochem. Biophys. Res. Commun., 160, 1323-1329.
[Bourne 1989] Bourne, A.; Barnes, K.; Taylor, B.A.; Turner, A.J.; Kenny, A.J. Membrane peptidases in the pig choroid plexus and on other cell surfaces in contact with the cerebrospinal fluid (1989), Biochem. J., 259, 69-80.
[Erdös 1989] Erdös, E.G.; Skidgel, R.A. Neutral endopeptidase 24.11 (enkephalinase) and related regulators of peptide hormones (1989), FASEB J., 3, 145-151.
[Isaac 1988] Isaac, R.E. Neuropeptide-degrading endopeptidase activity of locust (Schistocerca gregaria) synaptic membranes (1988), Biochem. J., 255, 843-847.
[Malfroy 1988] Malfroy, B.; Kuang, W.J.; Seeburg, P.H.; Mason, A.J.; Schofield, P.R. Molecular cloning and amino acid sequence of human enkephalinase (neutral endopeptidase) (1988), FEBS Lett., 229, 206-210.
[Sajid 1995] Sajid, M.; Isaac, R.E. Identification and properties of a neuropeptide-degrading endopeptidase (neprilysin) of Ascaris suum muscle (1995), Parasitology, 111, 599-608.
[Lorkowski 1987] Lorkowski, G.; Zijderhand-Bleekemolen, J.E.; Erdös, E.G.; von Figura, K.; Hasilik, A. Neutral endopeptidase-24.11 (enkephalinase). Biosynthesis and localization in human fibroblasts (1987), Biochem. J., 248, 345-350.
[Zajac 1987] Zajac, J.M.; Charnay, Y.; Soleilhac, J.M.; Sales, N.; Roques, B.P. Enkephalin-degrading enzymes and angiotensin-converting enzyme in human and rat meninges (1987), FEBS Lett., 216, 118-122.
[Bowes 1986a] Bowes, M.A.; Kenny, A.J. Endopeptidase-24.11 in pig lymph nodes. Purification and immunocytochemical localization in reticular cells (1986), Biochem. J., 236, 801-810.
[Bowes 1986b] Bowes, M.A.; Kenny, A.J. Endopeptidase-24.11 in lymphoid tissues (1986), Biochem. Soc. Trans., 14, 75-76.
[Dion 1997] Dion, N.; Cohen, P.; Crine, P.; Boileau, G. Characterisation of neprilysin (EC 3.4.24.11) S2 subsite (1997), FEBS Lett., 411, 140-144.
[Turner 1985] Turner, A.J.; Matsas, R.; Kenny, A.J. Endopeptidase-24.11 and neuropeptide metabolism (1985), Biochem. Soc. Trans., 13, 39-42.
[Gee 1985] Gee, N.S.; Bowes, M.A.; Buck, P.; Kenny, A.J. An immunoradiometric assay for endopeptidase-24.11 shows it to be a widely distributed enzyme in pig tissues (1985), Biochem. J., 228, 119-126.
[Relton 1983] Relton, J.M.; Gee, N.S.; Matsas, R.; Turner, A.J.; Kenny, A.J. Purification of endopeptidase-24.11 ( enkephalinase ) from pig brain by immunoadsorbent chromatography (1983), Biochem. J., 215, 519-523.
[Fulcher 1983] Fulcher, I.S.; Kenny, A.J. Proteins of the kidney microvillar membrane. The amphipathic forms of endopeptidase purified from pig kidneys (1983), Biochem. J., 211, 743-753.
[Lian 1996] Lian, W.; Wu, D.; Konings, W.N.; Mierau, I.; Hersh, L.B. Heterologous expression and characterization of recombinant Lactococcus lactis neutral endopeptidase (neprilysin) (1996), Arch. Biochem. Biophys., 333, 121-126.
[Landry 1993] Landry, C.; Santagata, P.; Bawab, W.; Fournie-Zaluski, M.C.; Roques, B.P.; Vinay, P.; Crine, P. Characterization of neutral endopeptidase 24.11 in dog glomeruli (1993), Biochem. J., 291, 773-779.
[Orlowski 1981] Orlowski, M.; Wilk, S. Purification and specificity of a membrane-bound metalloendopeptidase from bovine pituitaries (1981), Biochemistry, 20, 4942-4950.
[Soleilhac 1996] Soleilhac, J.M.; Lafuma, C.; Porcher, J.M.; Auburtin, G.; Roques, B.P. Characterization of a soluble form of neutral endopeptidase-24.11 (EC 3.4.24.11) in human serum: enhancement of its activity in serum of underground miners exposed to coal dust particles (1996), Eur. J. Clin. Invest., 26, 1011-1017.
[Roques 1993] Roques, B.P.; Noble, F.; Dauge, V.; Fournie-Zaluski, M.C.; Beaumont, A. Neutral endopeptidase 24.11: structure, inhibition, and experimental and clinical pharmacology (1993), Pharmacol. Rev., 45, 87-146.
[Welches 1993] Welches, W.R.; Broshihan, K.B.; Ferrario, C.M. A comparison of the properties and enzymatic activities of three angiotensin processing enzymes: angiotensin converting enzyme, prolyl endopeptidase and neutral endopeptidase 24.11 (1993), Life Sci., 52, 1461-1480.
[Schulz 1991] Schulz, R.; Sakane, Y.; Berry, C.; Ghai, R. Characterisation of neutral endopeptidase 3.4.24.11 (NEP) in the kidney: comparison between normotensive, genetically hypertensive and experimentally hypertensive rats (1991), J. Enzyme Inhib., 4, 347-358.
[Spillantini 1990] Spillantini, M.G.; Sicuteri, F.; Salmon, S.; Malfroy, B. Characterization of endopeptidase 3.4.24.11 ( enkephalinase ) activity in human plasma and cerebrospinal fluid (1990), Biochem. Pharmacol., 39, 1353-1356.
[Li 1995] Li, C.; Hersh, L.B. Neprilysin: assay methods, purification, and characterization (1995), Methods Enzymol., 248, 253-263.
[Milhiet 1992] Milhiet, P.E.; Dennin, F.; Giocondi, M.C.; le Grimellec, C.; Garbay-Jaureguiberry, C.; Boucheix, C.; Roques, B.P. Detection of neutral endopeptidase-24.11/CD10 by flow cytometry and photomicroscopy using a new fluorescent inhibitor (1992), Anal. Biochem., 205, 57-64.
[Kajiyama 2005] Kajiyama, H.; Shibata, K.; Terauchi, M.; Morita, T.; Ino, K.; Mizutani, S.; Kikkawa, F. Neutral endopeptidase 24.11/CD10 suppresses progressive potential in ovarian carcinoma in vitro and in vivo (2005), Clin. Cancer Res., 11, 1798-1808.
[Spanier 2005] Spanier, B.; Stuerzenbaum, S.R.; Holden-Dye, L.M.; Baumeister, R. Caenorhabditis elegans neprilysin NEP-1: an effector of locomotion and pharyngeal pumping (2005), J. Mol. Biol., 352, 429-437.
[Marr 2004] Marr, R.A.; Guan, H.; Rockenstein, E.; Kindy, M.; Gage, F.H.; Verma, I.; Masliah, E.; Hersh, L.B. Neprilysin regulates amyloid Beta peptide levels (2004), J. Mol. Neurosci., 22, 5-11.
[Iwata 2004] Iwata, N.; Mizukami, H.; Shirotani, K.; Takaki, Y.; Muramatsu, S.; Lu, B.; Gerard, N.P.; Gerard, C.; Ozawa, K.; Saido, T.C. Presynaptic localization of neprilysin contributes to efficient clearance of amyloid-beta peptide in mouse brain (2004), J. Neurosci., 24, 991-998.
[Ayoub 2006] Ayoub, S.; Melzig, M.F. Induction of neutral endopeptidase (NEP) activity of SK-N-SH cells by natural compounds from green tea (2006), J. Pharm. Pharmacol., 58, 495-501.
[Song 2004] Song, J.; Aumueller, G.; Xiao, F.; Wilhelm, B.; Albrecht, M. Cell specific expression of CD10/neutral endopeptidase 24.11 gene in human prostatic tissue and cells (2004), Prostate, 58, 394-405.
[Schmid 2005] Schmid, C.; Ghirlanda-Keller, C.; Gosteli-Peter, M. Ascorbic acid decreases neutral endopeptidase activity in cultured osteoblastic cells (2005), Regul. Pept., 130, 57-66.
[de Gortari 2007] de Gortari, P.; Vargas, M.A.; Martinez, A.; Garcia-Vazquez, A.I.; Uribe, R.M.; Chavez-Gutierrez, L.; Magdaleno, V.; Boileau, G.; Charli, J.L.; Joseph-Bravo, P. Stage-specific modulation of neprilysin and aminopeptidase N in the limbic system during kindling progression (2007), J. Mol. Neurosci., 33, 252-261.
[Barros 2007] Barros, N.M.; Campos, M.; Bersanetti, P.A.; Oliveira, V.; Juliano, M.A.; Boileau, G.; Juliano, L.; Carmona, A.K. Neprilysin carboxydipeptidase specificity studies and improvement in its detection with fluorescence energy transfer peptides (2007), Biol. Chem., 388, 447-455.
[Moro 2007] Moro, C.; Klimcakova, E.; Lafontan, M.; Berlan, M.; Galitzky, J. Phosphodiesterase-5A and neutral endopeptidase activities in human adipocytes do not control atrial natriuretic peptide-mediated lipolysis (2007), Br. J. Pharmacol., 152, 1102-1110.
[Miners 2006] Miners, J.S.; Van Helmond, Z.; Chalmers, K.; Wilcock, G.; Love, S.; Kehoe, P.G. Decreased expression and activity of neprilysin in Alzheimer disease are associated with cerebral amyloid angiopathy (2006), J. Neuropathol. Exp. Neurol., 65, 1012-1021.
[Kiss 2006] Kiss, A.; Kowalski, J.; Melzig, M.F. Effect of Epilobium angustifolium L. extracts and polyphenols on cell proliferation and neutral endopeptidase activity in selected cell lines (2006), Pharmazie, 61, 66-69.
[El-Amouri 2008] El-Amouri, S.S.; Zhu, H.; Yu, J.; Marr, R.; Verma, I.M.; Kindy, M.S. Neprilysin: an enzyme candidate to slow the progression of Alzheimer's disease (2008), Am. J. Pathol., 172, 1342-1354.
[Spencer 2008] Spencer, B.; Marr, R.A.; Rockenstein, E.; Crews, L.; Adame, A.; Potkar, R.; Patrick, C.; Gage, F.H.; Verma, I.M.; Masliah, E. Long-term neprilysin gene transfer is associated with reduced levels of intracellular Abeta and behavioral improvement in APP transgenic mice (2008), BMC Neurosci., 9, 109.
[Iijima-Ando 2008] Iijima-Ando, K.; Hearn, S.A.; Granger, L.; Shenton, C.; Gatt, A.; Chiang, H.C.; Hakker, I.; Zhong, Y.; Iijima, K. Overexpression of neprilysin reduces Alzheimer amyloid-beta42 (Abeta42)-induced neuron loss and intraneuronal Abeta42 deposits but causes a reduction in cAMP-responsive element-binding protein-mediated transcription, age-dependent axon pathology, and premature death in Drosophila (2008), J. Biol. Chem., 283, 19066-19076.
[Wang 2009] Wang, R.; Wang, S.; Malter, J.S.; Wang, D.S. Effects of HNE-modification induced by Abeta on neprilysin expression and activity in SH-SY5Y cells (2009), J. Neurochem., 108, 1072-1082.
[Yao 2008] Yao, M.; Nguyen, T.V.; Rosario, E.R.; Ramsden, M.; Pike, C.J. Androgens regulate neprilysin expression: role in reducing beta-amyloid levels (2008), J. Neurochem., 105, 2477-2488.
[Guan 2009] Guan, H.; Liu, Y.; Daily, A.; Police, S.; Kim, M.H.; Oddo, S.; LaFerla, F.M.; Pauly, J.R.; Murphy, M.P.; Hersh, L.B. Peripherally expressed neprilysin reduces brain amyloid burden: a novel approach for treating Alzheimer's disease (2009), J. Neurosci. Res., 87, 1462-1473.
[Rose 2009] Rose, J.B.; Crews, L.; Rockenstein, E.; Adame, A.; Mante, M.; Hersh, L.B.; Gage, F.H.; Spencer, B.; Potkar, R.; Marr, R.A.; Masliah, E. Neuropeptide Y fragments derived from neprilysin processing are neuroprotective in a transgenic model of Alzheimer's disease (2009), J. Neurosci., 29, 1115-1125.
[Meilandt 2009] Meilandt, W.J.; Cisse, M.; Ho, K.; Wu, T.; Esposito, L.A.; Scearce-Levie, K.; Cheng, I.H.; Yu, G.Q.; Mucke, L. Neprilysin overexpression inhibits plaque formation but fails to reduce pathogenic Abeta oligomers and associated cognitive deficits in human amyloid precursor protein transgenic mice (2009), J. Neurosci., 29, 1977-1986.
[Kraemer 2008] Kraemer, H.H.; He, L.; Lu, B.; Birklein, F.; Sommer, C. Increased pain and neurogenic inflammation in mice deficient of neutral endopeptidase (2008), Neurobiol. Dis., 35, 177-183.
[Takeuchi 2008] Takeuchi, Y.; Uetsuka, K.; Murayama, M.; Kikuta, F.; Takashima, A.; Doi, K.; Nakayama, H. Complementary distributions of amyloid-beta and neprilysin in the brains of dogs and cats (2008), Vet. Pathol., 45, 455-466.
[Belyaev 2009] Belyaev, N.; Nalivaeva, N.; Makova, N.; Turner, A. Neprilysin gene expression requires binding of the amyloid precursor protein intracellular domain to its promoter: Implications for Alzheimer disease (2009), EMBO Rep., 10, 94-100.
[Meyer 2009] Meyer, H.; Panz, M.; Zmojdzian, M.; Jagla, K.; Paululat, A. Neprilysin 4, a novel endopeptidase from Drosophila melanogaster, displays distinct substrate specificities and exceptional solubility states (2009), J. Exp. Biol., 212, 3673-3683.
[Gunia 2010] Gunia, S. Molecular interaction between arsenic hydrate microcrystals and the cell-surface endopeptidase CD10 (neprilysin) - a possible link to the development of renal and cutaneous malignancies upon occupational exposure to arsenic compounds? (2010), Med. Hypotheses, 75, 35-37.
[Morales-Mulia 2012] Morales-Mulia, M.; de Gortari, P.; Amaya, M.I.; Mendez, M. Activity and expression of enkephalinase and aminopeptidase N in regions of the mesocorticolimbic system are selectively modified by acute ethanol administration (2012), J. Mol. Neurosci., 46, 58-67.
[Chen 2010] Chen, P.T.; Liao, T.Y.; Hu, C.J.; Wu, S.T.; Wang, S.S.; Chen, R.P. A highly sensitive peptide substrate for detecting two Ass-degrading enzymes: neprilysin and insulin-degrading enzyme (2010), J. Neurosci. Methods, 190, 57-62.
[Kuruppu 2014] Kuruppu, S.; Rajapakse, N.W.; Minond, D.; Smith, A.I. Production of soluble neprilysin by endothelial cells (2014), Biochem. Biophys. Res. Commun., 446, 423-427.
[Park 2013] Park, M.H.; Lee, J.K.; Choi, S.; Ahn, J.; Jin, H.K.; Park, J.S.; Bae, J.S. Recombinant soluble neprilysin reduces amyloid-beta accumulation and improves memory impairment in Alzheimers disease mice (2013), Brain Res., 1529, 113-124.
[Sato 2012] Sato, K.; Tanabe, C.; Yonemura, Y.; Watahiki, H.; Zhao, Y.; Yagishita, S.; Ebina, M.; Suo, S.; Futai, E.; Murata, M.; Ishiura, S. Localization of mature neprilysin in lipid rafts (2012), J. Neurosci. Res., 90, 870-877.
[Sexton 2012] Sexton, T.; Hitchcook, L.J.; Rodgers, D.W.; Bradley, L.H.; Hersh, L.B. Active site mutations change the cleavage specificity of neprilysin (2012), PLoS ONE, 7, e32343.
[Morisaki 2013] Morisaki, N.; Ohuchi, A.; Moriwaki, S. The role of neprilysin in regulating the hair cycle (2013), PLoS ONE, 8, e55947.
[Webster 2014] Webster, C.I.; Burrell, M.; Olsson, L.L.; Fowler, S.B.; Digby, S.; Sandercock, A.; Snijder, A.; Tebbe, J.; Haupts, U.; Grudzinska, J.; Jermutus, L.; Andersson, C. Engineering neprilysin activity and specificity to create a novel therapeutic for Alzheimers disease (2014), PLoS ONE, 9, e104001.
[Chin-Chan 2015] Chin-Chan, M.; Segovia, J.; Quintanar, L.; Arcos-Lopez, T.; Hersh, L.B.; Chow, K.M.; Rodgers, D.W.; Quintanilla-Vega, B. Mercury reduces the enzymatic activity of neprilysin in differentiated SH-SY5Y cells (2015), Toxicol. Sci., 145, 128-137.
[McKinnie 2016] McKinnie, S.M.; Fischer, C.; Tran, K.M.; Wang, W.; Mosquera, F.; Oudit, G.Y.; Vederas, J.C. The metalloprotease neprilysin degrades and inactivates apelin peptides (2016), ChemBioChem, 17, 1495-1498 .
[Hornung 2019] Hornung, K.; Zampar, S.; Engel, N.; Klafki, H.; Liepold, T.; Bayer, T.A.; Wiltfang, J.; Jahn, O.; Wirths, O. N-terminal truncated Abeta4-42 is a substrate for neprilysin degradation in vitro and in vivo (2019), J. Alzheimers Dis., 67, 849-858 .
[Moss 2018] Moss, S.; Subramanian, V.; Acharya, K.R. High resolution crystal structure of substrate-free human neprilysin (2018), J. Struct. Biol., 204, 19-25 .
[Ul-Haq 2016] Ul-Haq, Z.; Usmani, S.; Iqbal, S.; Zia, S.R. In silico based investigation of dynamic variations in neprilysin (NEP and NEP2) proteins for extracting the point of specificity (2016), Mol. Biosyst., 12, 1024-1036 .
[de Oliveira 2018] de Oliveira, R.W.; Julian, G.S.; Perry, J.C.; Tufik, S.; Chagas, J.R. Chronic intermittent hypoxia induces changes on the expression and activity of neprilysin (EC 3.4.24.11) in the brain of rats (2018), Neurosci. Lett., 678, 43-47 .
[Chen 2016] Chen, P.T.; Chen, C.L.; Lin, L.T.; Lo, C.H.; Hu, C.J.; Chen, R.P.; Wang, S.S. Design of peptide substrate for sensitively and specifically detecting two Abeta-degrading enzymes neprilysin and angiotensin-converting enzyme (2016), PLoS ONE, 11, e0153360 .
[Burrell 2016] Burrell, M.; Henderson, S.J.; Ravnefjord, A.; Schweikart, F.; Fowler, S.B.; Witt, S.; Hansson, K.M.; Webster, C.I. Neprilysin inhibits coagulation through proteolytic inactivation of fibrinogen (2016), PLoS ONE, 11, e0158114 .
[Schiering 2016] Schiering, N.; DArcy, A.; Villard, F.; Ramage, P.; Logel, C.; Cumin, F.; Ksander, G.M.; Wiesmann, C.; Karki, R.G.; Mogi, M. Structure of neprilysin in complex with the active metabolite of sacubitril (2016), Sci. Rep., 6, 27909 .